Vps34 Complex II
Type: complex
Organism: Homo sapiens
Identifier: SIGNOR-C241
Members: BECN1, PIK3C3, PIK3R4, UVRAG

Targets:
1. Vps34 Complex II (complex) up-regulates Autophagosome_formation (phenotype) (indirect). PMID 30397185
2. Vps34 Complex II (complex) up-regulates Autophagy (phenotype) (indirect). PMID 30397185